p-Hydroxybenzoyl-Glucose Is a Zwitter Donor for the Biosynthesis of 7-Polyacylated Anthocyanin in Delphinium
p-Hydroxybenzoyl-Glucose Is a Zwitter Donor for the Biosynthesis of 7-Polyacylated Anthocyanin in Delphinium. Yuzo Nishizaki, et al. Plant Cell. 2013 Oct;25(10):4150-4165. PMC3877803, F1

Schematic Representation of the Biosynthetic Pathway for Violdelphin.Dp3R, delphinidin 3-O-rutinoside; Dp3R7G, delphinidin 3-O-rutinoside-7-O-glucoside; Dp3R7BG, delphinidin 3-O-rutinoside-7-O-(6-O-(p-hydroxybenzoyl)-glucoside); Dp3R7GBG, delphinidin 3-O-rutinoside-7-O-(6-O-(4-O-(glucosyl)-oxybenzoyl)-glucoside); Dp3R7d(BG), delphinidin 3-O-rutinoside-7-O-(6-O-(4-O-(6-O-(p-hydroxybenzoyl)-glucosyl)-oxybenzoyl)-glucoside).
